trichostatin A (part 9 of 20)
Homo sapiens, Comparative Toxicogenomics Database, MeSH C012589

- [NOG protein co-treated with trichostatin A co-treated with dorsomorphin co-treated with 4-(5-benzo(1,3)dioxol-5-yl-4-pyridin-2-yl-1H-imidazol-2-yl)benzamide] results in decreased expression of GLT1D1 mRNA (PMID 27188386)
- [NOG protein co-treated with trichostatin A co-treated with dorsomorphin co-treated with 4-(5-benzo(1,3)dioxol-5-yl-4-pyridin-2-yl-1H-imidazol-2-yl)benzamide] results in increased expression of GLT8D2 mRNA (PMID 27188386)
- [NOG protein co-treated with trichostatin A co-treated with dorsomorphin co-treated with 4-(5-benzo(1,3)dioxol-5-yl-4-pyridin-2-yl-1H-imidazol-2-yl)benzamide] results in decreased expression of GLUD2 mRNA (PMID 27188386)
- [NOG protein co-treated with trichostatin A co-treated with dorsomorphin co-treated with 4-(5-benzo(1,3)dioxol-5-yl-4-pyridin-2-yl-1H-imidazol-2-yl)benzamide] results in increased expression of GLUL mRNA (PMID 27188386)
- [NOG protein co-treated with trichostatin A co-treated with dorsomorphin co-treated with 4-(5-benzo(1,3)dioxol-5-yl-4-pyridin-2-yl-1H-imidazol-2-yl)benzamide] results in decreased expression of GNAI2 mRNA (PMID 27188386)
- [NOG protein co-treated with trichostatin A co-treated with dorsomorphin co-treated with 4-(5-benzo(1,3)dioxol-5-yl-4-pyridin-2-yl-1H-imidazol-2-yl)benzamide] results in increased expression of GNAS mRNA (PMID 27188386)
- [NOG protein co-treated with trichostatin A co-treated with dorsomorphin co-treated with 4-(5-benzo(1,3)dioxol-5-yl-4-pyridin-2-yl-1H-imidazol-2-yl)benzamide] results in decreased expression of GNB5 mRNA (PMID 27188386)
- [NOG protein co-treated with trichostatin A co-treated with dorsomorphin co-treated with 4-(5-benzo(1,3)dioxol-5-yl-4-pyridin-2-yl-1H-imidazol-2-yl)benzamide] results in decreased expression of GNG10 mRNA (PMID 27188386)
- [NOG protein co-treated with trichostatin A co-treated with dorsomorphin co-treated with 4-(5-benzo(1,3)dioxol-5-yl-4-pyridin-2-yl-1H-imidazol-2-yl)benzamide] results in increased expression of GNG11 mRNA (PMID 27188386)
- [NOG protein co-treated with trichostatin A co-treated with dorsomorphin co-treated with 4-(5-benzo(1,3)dioxol-5-yl-4-pyridin-2-yl-1H-imidazol-2-yl)benzamide] results in decreased expression of GNG12 mRNA (PMID 27188386)
- [NOG protein co-treated with trichostatin A co-treated with dorsomorphin co-treated with 4-(5-benzo(1,3)dioxol-5-yl-4-pyridin-2-yl-1H-imidazol-2-yl)benzamide] results in increased expression of GNGT1 mRNA (PMID 27188386)
- [NOG protein co-treated with trichostatin A co-treated with dorsomorphin co-treated with 4-(5-benzo(1,3)dioxol-5-yl-4-pyridin-2-yl-1H-imidazol-2-yl)benzamide] results in increased expression of GNL3L mRNA (PMID 27188386)
- trichostatin A inhibits the reaction [Nickel affects the expression of GNRHR mRNA] (PMID 14575637)
- [NOG protein co-treated with trichostatin A co-treated with dorsomorphin co-treated with 4-(5-benzo(1,3)dioxol-5-yl-4-pyridin-2-yl-1H-imidazol-2-yl)benzamide] results in increased expression of GOLGA4 mRNA (PMID 27188386)
- [NOG protein co-treated with trichostatin A co-treated with dorsomorphin co-treated with 4-(5-benzo(1,3)dioxol-5-yl-4-pyridin-2-yl-1H-imidazol-2-yl)benzamide] results in decreased expression of GOLGA8A mRNA (PMID 27188386)
- [NOG protein co-treated with trichostatin A co-treated with dorsomorphin co-treated with 4-(5-benzo(1,3)dioxol-5-yl-4-pyridin-2-yl-1H-imidazol-2-yl)benzamide] results in decreased expression of GPATCH2 mRNA (PMID 27188386)
- [NOG protein co-treated with trichostatin A co-treated with dorsomorphin co-treated with 4-(5-benzo(1,3)dioxol-5-yl-4-pyridin-2-yl-1H-imidazol-2-yl)benzamide] results in increased expression of GPATCH2L mRNA (PMID 27188386)
- [NOG protein co-treated with trichostatin A co-treated with dorsomorphin co-treated with 4-(5-benzo(1,3)dioxol-5-yl-4-pyridin-2-yl-1H-imidazol-2-yl)benzamide] results in increased expression of GPATCH4 mRNA (PMID 27188386)
- [NOG protein co-treated with trichostatin A co-treated with dorsomorphin co-treated with 4-(5-benzo(1,3)dioxol-5-yl-4-pyridin-2-yl-1H-imidazol-2-yl)benzamide] results in decreased expression of GPC3 mRNA (PMID 27188386)
- [NOG protein co-treated with trichostatin A co-treated with dorsomorphin co-treated with 4-(5-benzo(1,3)dioxol-5-yl-4-pyridin-2-yl-1H-imidazol-2-yl)benzamide] results in decreased expression of GPC4 mRNA (PMID 27188386)
- [NOG protein co-treated with trichostatin A co-treated with dorsomorphin co-treated with 4-(5-benzo(1,3)dioxol-5-yl-4-pyridin-2-yl-1H-imidazol-2-yl)benzamide] results in decreased expression of GPC6 mRNA (PMID 27188386)
- [NOG protein co-treated with trichostatin A co-treated with dorsomorphin co-treated with 4-(5-benzo(1,3)dioxol-5-yl-4-pyridin-2-yl-1H-imidazol-2-yl)benzamide] results in increased expression of GPD1L mRNA (PMID 27188386)
- [NOG protein co-treated with trichostatin A co-treated with dorsomorphin co-treated with 4-(5-benzo(1,3)dioxol-5-yl-4-pyridin-2-yl-1H-imidazol-2-yl)benzamide] results in increased expression of GPM6A mRNA (PMID 27188386)
- [NOG protein co-treated with trichostatin A co-treated with dorsomorphin co-treated with 4-(5-benzo(1,3)dioxol-5-yl-4-pyridin-2-yl-1H-imidazol-2-yl)benzamide] results in increased expression of GPM6B mRNA (PMID 27188386)
- [NOG protein co-treated with trichostatin A co-treated with dorsomorphin co-treated with 4-(5-benzo(1,3)dioxol-5-yl-4-pyridin-2-yl-1H-imidazol-2-yl)benzamide] results in decreased expression of GPR153 mRNA (PMID 27188386)
- [NOG protein co-treated with trichostatin A co-treated with dorsomorphin co-treated with 4-(5-benzo(1,3)dioxol-5-yl-4-pyridin-2-yl-1H-imidazol-2-yl)benzamide] results in decreased expression of GPR161 mRNA (PMID 27188386)
- [NOG protein co-treated with trichostatin A co-treated with dorsomorphin co-treated with 4-(5-benzo(1,3)dioxol-5-yl-4-pyridin-2-yl-1H-imidazol-2-yl)benzamide] results in decreased expression of GPR19 mRNA (PMID 27188386)
- [NOG protein co-treated with trichostatin A co-treated with dorsomorphin co-treated with 4-(5-benzo(1,3)dioxol-5-yl-4-pyridin-2-yl-1H-imidazol-2-yl)benzamide] results in decreased expression of GPR27 mRNA (PMID 27188386)
- [NOG protein co-treated with trichostatin A co-treated with dorsomorphin co-treated with 4-(5-benzo(1,3)dioxol-5-yl-4-pyridin-2-yl-1H-imidazol-2-yl)benzamide] results in increased expression of GPR37 mRNA (PMID 27188386)
- [NOG protein co-treated with trichostatin A co-treated with dorsomorphin co-treated with 4-(5-benzo(1,3)dioxol-5-yl-4-pyridin-2-yl-1H-imidazol-2-yl)benzamide] results in decreased expression of GPRASP2 mRNA (PMID 27188386)
- [NOG protein co-treated with trichostatin A co-treated with dorsomorphin co-treated with 4-(5-benzo(1,3)dioxol-5-yl-4-pyridin-2-yl-1H-imidazol-2-yl)benzamide] results in decreased expression of GPRC5B mRNA (PMID 27188386)
- trichostatin A promotes the reaction [[Decitabine affects the methylation of GPX3 promoter] which affects the expression of GPX3 protein] (PMID 18664505, 18664505)
- trichostatin A promotes the reaction [[Decitabine affects the methylation of GPX7 promoter] which affects the expression of GPX7 protein] (PMID 18664505, 18664505)
- [NOG protein co-treated with trichostatin A co-treated with dorsomorphin co-treated with 4-(5-benzo(1,3)dioxol-5-yl-4-pyridin-2-yl-1H-imidazol-2-yl)benzamide] results in increased expression of GREM1 mRNA (PMID 27188386)
- [NOG protein co-treated with trichostatin A co-treated with dorsomorphin co-treated with 4-(5-benzo(1,3)dioxol-5-yl-4-pyridin-2-yl-1H-imidazol-2-yl)benzamide] results in increased expression of GRHL2 mRNA (PMID 27188386)
- [NOG protein co-treated with trichostatin A co-treated with dorsomorphin co-treated with 4-(5-benzo(1,3)dioxol-5-yl-4-pyridin-2-yl-1H-imidazol-2-yl)benzamide] results in increased expression of GRHL3 mRNA (PMID 27188386)
- [NOG protein co-treated with trichostatin A co-treated with dorsomorphin co-treated with 4-(5-benzo(1,3)dioxol-5-yl-4-pyridin-2-yl-1H-imidazol-2-yl)benzamide] results in decreased expression of GRIA1 mRNA (PMID 27188386)
- [NOG protein co-treated with trichostatin A co-treated with dorsomorphin co-treated with 4-(5-benzo(1,3)dioxol-5-yl-4-pyridin-2-yl-1H-imidazol-2-yl)benzamide] results in increased expression of GRIA2 mRNA (PMID 27188386)
- trichostatin A inhibits the reaction [Nickel affects the expression of GRIA2 mRNA] (PMID 14575637)
- [NOG protein co-treated with trichostatin A co-treated with dorsomorphin co-treated with 4-(5-benzo(1,3)dioxol-5-yl-4-pyridin-2-yl-1H-imidazol-2-yl)benzamide] results in decreased expression of GRIK3 mRNA (PMID 27188386)
- [NOG protein co-treated with trichostatin A co-treated with dorsomorphin co-treated with 4-(5-benzo(1,3)dioxol-5-yl-4-pyridin-2-yl-1H-imidazol-2-yl)benzamide] results in decreased expression of GRM3 mRNA (PMID 27188386)
- [NOG protein co-treated with trichostatin A co-treated with dorsomorphin co-treated with 4-(5-benzo(1,3)dioxol-5-yl-4-pyridin-2-yl-1H-imidazol-2-yl)benzamide] results in decreased expression of GSDME mRNA (PMID 27188386)
- [NOG protein co-treated with trichostatin A co-treated with dorsomorphin co-treated with 4-(5-benzo(1,3)dioxol-5-yl-4-pyridin-2-yl-1H-imidazol-2-yl)benzamide] results in increased expression of GSN mRNA (PMID 27188386)
- [NOG protein co-treated with trichostatin A co-treated with dorsomorphin co-treated with 4-(5-benzo(1,3)dioxol-5-yl-4-pyridin-2-yl-1H-imidazol-2-yl)benzamide] results in decreased expression of GSPT2 mRNA (PMID 27188386)
- trichostatin A inhibits the reaction [nickel chloride results in decreased expression of GSTM2 mRNA] (PMID 38050843)
- trichostatin A promotes the reaction [[Decitabine affects the methylation of GSTM2 promoter] which affects the expression of GSTM2 protein] (PMID 18664505, 18664505)
- trichostatin A inhibits the reaction [Nickel affects the expression of GSTM3 mRNA] (PMID 14575637)
- [NOG protein co-treated with trichostatin A co-treated with dorsomorphin co-treated with 4-(5-benzo(1,3)dioxol-5-yl-4-pyridin-2-yl-1H-imidazol-2-yl)benzamide] results in increased expression of GSTO1 mRNA (PMID 27188386)
- [Decitabine co-treated with trichostatin A] results in increased expression of GSTP1 mRNA (PMID 17891453)
- [NOG protein co-treated with trichostatin A co-treated with dorsomorphin co-treated with 4-(5-benzo(1,3)dioxol-5-yl-4-pyridin-2-yl-1H-imidazol-2-yl)benzamide] results in decreased expression of GTF2I mRNA (PMID 27188386)
- [NOG protein co-treated with trichostatin A co-treated with dorsomorphin co-treated with 4-(5-benzo(1,3)dioxol-5-yl-4-pyridin-2-yl-1H-imidazol-2-yl)benzamide] results in decreased expression of GTF2IRD1 mRNA (PMID 27188386)
- [NOG protein co-treated with trichostatin A co-treated with dorsomorphin co-treated with 4-(5-benzo(1,3)dioxol-5-yl-4-pyridin-2-yl-1H-imidazol-2-yl)benzamide] results in decreased expression of GTF2IRD2 mRNA (PMID 27188386)
- [Decitabine co-treated with trichostatin A] results in increased expression of GTPBP2 mRNA (PMID 20678512)
- [NOG protein co-treated with trichostatin A co-treated with dorsomorphin co-treated with 4-(5-benzo(1,3)dioxol-5-yl-4-pyridin-2-yl-1H-imidazol-2-yl)benzamide] results in decreased expression of GUSBP4 mRNA (PMID 27188386)
- [NOG protein co-treated with trichostatin A co-treated with dorsomorphin co-treated with 4-(5-benzo(1,3)dioxol-5-yl-4-pyridin-2-yl-1H-imidazol-2-yl)benzamide] results in increased expression of GXYLT2 mRNA (PMID 27188386)
- [NOG protein co-treated with trichostatin A co-treated with dorsomorphin co-treated with 4-(5-benzo(1,3)dioxol-5-yl-4-pyridin-2-yl-1H-imidazol-2-yl)benzamide] results in decreased expression of GYG2 mRNA (PMID 27188386)
- [NOG protein co-treated with trichostatin A co-treated with dorsomorphin co-treated with 4-(5-benzo(1,3)dioxol-5-yl-4-pyridin-2-yl-1H-imidazol-2-yl)benzamide] results in increased expression of GYPC mRNA (PMID 27188386)
- trichostatin A inhibits the reaction [Arsenic results in increased expression of GZMB protein] (PMID 32735129)
- [NOG protein co-treated with trichostatin A co-treated with dorsomorphin co-treated with 4-(5-benzo(1,3)dioxol-5-yl-4-pyridin-2-yl-1H-imidazol-2-yl)benzamide] results in decreased expression of H1-2 mRNA (PMID 27188386)
- [NOG protein co-treated with trichostatin A co-treated with dorsomorphin co-treated with 4-(5-benzo(1,3)dioxol-5-yl-4-pyridin-2-yl-1H-imidazol-2-yl)benzamide] results in decreased expression of H1-4 mRNA (PMID 27188386)
- [NOG protein co-treated with trichostatin A co-treated with dorsomorphin co-treated with 4-(5-benzo(1,3)dioxol-5-yl-4-pyridin-2-yl-1H-imidazol-2-yl)benzamide] results in decreased expression of H2AC6 mRNA (PMID 27188386)
- [NOG protein co-treated with trichostatin A co-treated with dorsomorphin co-treated with 4-(5-benzo(1,3)dioxol-5-yl-4-pyridin-2-yl-1H-imidazol-2-yl)benzamide] results in decreased expression of H2BC12 mRNA (PMID 27188386)
- [NOG protein co-treated with trichostatin A co-treated with dorsomorphin co-treated with 4-(5-benzo(1,3)dioxol-5-yl-4-pyridin-2-yl-1H-imidazol-2-yl)benzamide] results in decreased expression of H2BC12L mRNA (PMID 27188386)
- [NOG protein co-treated with trichostatin A co-treated with dorsomorphin co-treated with 4-(5-benzo(1,3)dioxol-5-yl-4-pyridin-2-yl-1H-imidazol-2-yl)benzamide] results in decreased expression of H2BC5 mRNA (PMID 27188386)
- [NOG protein co-treated with trichostatin A co-treated with dorsomorphin co-treated with 4-(5-benzo(1,3)dioxol-5-yl-4-pyridin-2-yl-1H-imidazol-2-yl)benzamide] results in decreased expression of H2BW4P mRNA (PMID 27188386)
- trichostatin A inhibits the reaction [Nickel affects the expression of H2-T3 mRNA] (PMID 14575637)
- [NOG protein co-treated with trichostatin A co-treated with dorsomorphin co-treated with 4-(5-benzo(1,3)dioxol-5-yl-4-pyridin-2-yl-1H-imidazol-2-yl)benzamide] results in decreased expression of H3-3B mRNA (PMID 27188386)
- [Decitabine co-treated with trichostatin A] affects the acetylation of H3-4 protein (PMID 18069755)
- [Decitabine co-treated with trichostatin A] affects the methylation of H3-4 protein (PMID 15959780)
- [Decitabine co-treated with trichostatin A] affects the reaction [H3-4 protein modified form binds to RARB gene] (PMID 15959780)
- [Decitabine co-treated with trichostatin A co-treated with Tretinoin] affects the methylation of H3-4 protein (PMID 15959780)
- [Decitabine co-treated with trichostatin A co-treated with Tretinoin] affects the reaction [H3-4 protein modified form binds to RARB promoter] (PMID 15959780)
- [Decitabine co-treated with trichostatin A] results in decreased methylation of H3-4 protein (PMID 18291368)
- [trichostatin A affects the acetylation of H3-4 promoter] which affects the expression of IGFBP3 mRNA (PMID 16505122)
- trichostatin A promotes the reaction [H3-4 protein modified form binds to PTEN promoter] (PMID 17330857)
- trichostatin A promotes the reaction [H3-4 protein modified form binds to RARB gene] (PMID 15959780)
- trichostatin A promotes the reaction [H4C16 protein modified form binds to PTEN promoter] (PMID 17330857)
- [NOG protein co-treated with trichostatin A co-treated with dorsomorphin co-treated with 4-(5-benzo(1,3)dioxol-5-yl-4-pyridin-2-yl-1H-imidazol-2-yl)benzamide] results in increased expression of HACD1 mRNA (PMID 27188386)
- [NOG protein co-treated with trichostatin A co-treated with dorsomorphin co-treated with 4-(5-benzo(1,3)dioxol-5-yl-4-pyridin-2-yl-1H-imidazol-2-yl)benzamide] results in increased expression of HACD4 mRNA (PMID 27188386)
- [NOG protein co-treated with trichostatin A co-treated with dorsomorphin co-treated with 4-(5-benzo(1,3)dioxol-5-yl-4-pyridin-2-yl-1H-imidazol-2-yl)benzamide] results in increased expression of HAPLN1 mRNA (PMID 27188386)
- [NOG protein co-treated with trichostatin A co-treated with dorsomorphin co-treated with 4-(5-benzo(1,3)dioxol-5-yl-4-pyridin-2-yl-1H-imidazol-2-yl)benzamide] results in increased expression of HAS2 mRNA (PMID 27188386)
- [NOG protein co-treated with trichostatin A co-treated with dorsomorphin co-treated with 4-(5-benzo(1,3)dioxol-5-yl-4-pyridin-2-yl-1H-imidazol-2-yl)benzamide] results in decreased expression of HAUS6 mRNA (PMID 27188386)
- trichostatin A inhibits the reaction [hydroxyhydroquinone inhibits the reaction [Hemin results in increased expression of HBB mRNA]] (PMID 30327826)
- trichostatin A inhibits the reaction [hydroquinone results in increased expression of HDAC1 mRNA] (PMID 27220438)
- trichostatin A inhibits the reaction [hydroquinone results in increased expression of HDAC2 mRNA] (PMID 27220438)
- Rifampin inhibits the reaction [trichostatin A inhibits the reaction [[PIAS1 co-treated with SUMO3] inhibits the reaction [NCOR2 protein promotes the reaction [NR1I2 protein binds to HDAC3 protein]]]] (PMID 26883953)
- trichostatin A inhibits the reaction [[PIAS1 co-treated with SUMO3] inhibits the reaction [NCOR2 protein promotes the reaction [NR1I2 protein binds to HDAC3 protein]]] (PMID 26883953)
- [NOG protein co-treated with trichostatin A co-treated with dorsomorphin co-treated with 4-(5-benzo(1,3)dioxol-5-yl-4-pyridin-2-yl-1H-imidazol-2-yl)benzamide] results in decreased expression of HDAC4 mRNA (PMID 27188386)
- [NOG protein co-treated with trichostatin A co-treated with dorsomorphin co-treated with 4-(5-benzo(1,3)dioxol-5-yl-4-pyridin-2-yl-1H-imidazol-2-yl)benzamide] results in decreased expression of HDAC9 mRNA (PMID 27188386)
- [NOG protein co-treated with trichostatin A co-treated with dorsomorphin co-treated with 4-(5-benzo(1,3)dioxol-5-yl-4-pyridin-2-yl-1H-imidazol-2-yl)benzamide] results in decreased expression of HEATR1 mRNA (PMID 27188386)
- [NOG protein co-treated with trichostatin A co-treated with dorsomorphin co-treated with 4-(5-benzo(1,3)dioxol-5-yl-4-pyridin-2-yl-1H-imidazol-2-yl)benzamide] results in decreased expression of HECTD1 mRNA (PMID 27188386)
- [NOG protein co-treated with trichostatin A co-treated with dorsomorphin co-treated with 4-(5-benzo(1,3)dioxol-5-yl-4-pyridin-2-yl-1H-imidazol-2-yl)benzamide] results in increased expression of HERC5 mRNA (PMID 27188386)
- [NOG protein co-treated with trichostatin A co-treated with dorsomorphin co-treated with 4-(5-benzo(1,3)dioxol-5-yl-4-pyridin-2-yl-1H-imidazol-2-yl)benzamide] results in decreased expression of HERPUD2 mRNA (PMID 27188386)
- [NOG protein co-treated with trichostatin A co-treated with dorsomorphin co-treated with 4-(5-benzo(1,3)dioxol-5-yl-4-pyridin-2-yl-1H-imidazol-2-yl)benzamide] results in decreased expression of HES5 mRNA (PMID 27188386)
- [NOG protein co-treated with trichostatin A co-treated with dorsomorphin co-treated with 4-(5-benzo(1,3)dioxol-5-yl-4-pyridin-2-yl-1H-imidazol-2-yl)benzamide] results in decreased expression of HESX1 mRNA (PMID 27188386)
- [NOG protein co-treated with trichostatin A co-treated with dorsomorphin co-treated with 4-(5-benzo(1,3)dioxol-5-yl-4-pyridin-2-yl-1H-imidazol-2-yl)benzamide] results in decreased expression of HFM1 mRNA (PMID 27188386)
- [NOG protein co-treated with trichostatin A co-treated with dorsomorphin co-treated with 4-(5-benzo(1,3)dioxol-5-yl-4-pyridin-2-yl-1H-imidazol-2-yl)benzamide] results in increased expression of HGF mRNA (PMID 27188386)
- trichostatin A results in increased expression of and affects the localization of HHEX protein (PMID 16854221)
- [NOG protein co-treated with trichostatin A co-treated with dorsomorphin co-treated with 4-(5-benzo(1,3)dioxol-5-yl-4-pyridin-2-yl-1H-imidazol-2-yl)benzamide] results in increased expression of HHIP mRNA (PMID 27188386)
- [NOG protein co-treated with trichostatin A co-treated with dorsomorphin co-treated with 4-(5-benzo(1,3)dioxol-5-yl-4-pyridin-2-yl-1H-imidazol-2-yl)benzamide] results in decreased expression of HIF3A mRNA (PMID 27188386)
- [NOG protein co-treated with trichostatin A co-treated with dorsomorphin co-treated with 4-(5-benzo(1,3)dioxol-5-yl-4-pyridin-2-yl-1H-imidazol-2-yl)benzamide] results in decreased expression of HINT3 mRNA (PMID 27188386)
- [NOG protein co-treated with trichostatin A co-treated with dorsomorphin co-treated with 4-(5-benzo(1,3)dioxol-5-yl-4-pyridin-2-yl-1H-imidazol-2-yl)benzamide] results in decreased expression of HIP1 mRNA (PMID 27188386)
- [NOG protein co-treated with trichostatin A co-treated with dorsomorphin co-treated with 4-(5-benzo(1,3)dioxol-5-yl-4-pyridin-2-yl-1H-imidazol-2-yl)benzamide] results in increased expression of HIRA mRNA (PMID 27188386)
- [NOG protein co-treated with trichostatin A co-treated with dorsomorphin co-treated with 4-(5-benzo(1,3)dioxol-5-yl-4-pyridin-2-yl-1H-imidazol-2-yl)benzamide] results in increased expression of HK1 mRNA (PMID 27188386)
- [NOG protein co-treated with trichostatin A co-treated with dorsomorphin co-treated with 4-(5-benzo(1,3)dioxol-5-yl-4-pyridin-2-yl-1H-imidazol-2-yl)benzamide] results in increased expression of HK2 mRNA (PMID 27188386)
- [NOG protein co-treated with trichostatin A co-treated with dorsomorphin co-treated with 4-(5-benzo(1,3)dioxol-5-yl-4-pyridin-2-yl-1H-imidazol-2-yl)benzamide] results in increased expression of HLA-DMA mRNA (PMID 27188386)
- trichostatin A inhibits the reaction [chromium hexavalent ion results in increased expression of HLCS protein] (PMID 21641978)
- [NOG protein co-treated with trichostatin A co-treated with dorsomorphin co-treated with 4-(5-benzo(1,3)dioxol-5-yl-4-pyridin-2-yl-1H-imidazol-2-yl)benzamide] results in increased expression of HMCN1 mRNA (PMID 27188386)
- [NOG protein co-treated with trichostatin A co-treated with dorsomorphin co-treated with 4-(5-benzo(1,3)dioxol-5-yl-4-pyridin-2-yl-1H-imidazol-2-yl)benzamide] results in increased expression of HMGA2 mRNA (PMID 27188386)
- [NOG protein co-treated with trichostatin A co-treated with dorsomorphin co-treated with 4-(5-benzo(1,3)dioxol-5-yl-4-pyridin-2-yl-1H-imidazol-2-yl)benzamide] results in decreased expression of HMGCLL1 mRNA (PMID 27188386)
- trichostatin A promotes the reaction [Fenretinide results in increased expression of HMOX1 mRNA] (PMID 21319187)
- trichostatin A inhibits the reaction [Nickel affects the expression of HMX1 mRNA] (PMID 14575637)
- trichostatin A inhibits the reaction [Nickel affects the expression of HNF1B mRNA] (PMID 14575637)
- [NOG protein co-treated with trichostatin A co-treated with dorsomorphin co-treated with 4-(5-benzo(1,3)dioxol-5-yl-4-pyridin-2-yl-1H-imidazol-2-yl)benzamide] results in increased expression of HNMT mRNA (PMID 27188386)
- [NOG protein co-treated with trichostatin A co-treated with dorsomorphin co-treated with 4-(5-benzo(1,3)dioxol-5-yl-4-pyridin-2-yl-1H-imidazol-2-yl)benzamide] results in decreased expression of HNRNPC mRNA (PMID 27188386)
- [NOG protein co-treated with trichostatin A co-treated with dorsomorphin co-treated with 4-(5-benzo(1,3)dioxol-5-yl-4-pyridin-2-yl-1H-imidazol-2-yl)benzamide] results in decreased expression of HNRNPLL mRNA (PMID 27188386)
- [NOG protein co-treated with trichostatin A co-treated with dorsomorphin co-treated with 4-(5-benzo(1,3)dioxol-5-yl-4-pyridin-2-yl-1H-imidazol-2-yl)benzamide] results in increased expression of HOPX mRNA (PMID 27188386)
- trichostatin A affects the reaction [hydroquinone affects the expression of HOTAIRM1 mRNA] (PMID 31899212)
- trichostatin A affects the reaction [hydroquinone affects the methylation of HOTAIRM1 promoter] (PMID 31899212)
- [Decitabine co-treated with trichostatin A] results in increased expression of HOXA5 mRNA (PMID 17891453)
- [Decitabine co-treated with trichostatin A] results in increased expression of HOXB4 mRNA (PMID 17185465)
- [Decitabine co-treated with trichostatin A] results in increased expression of HOXB4 protein (PMID 17185465)
- trichostatin A inhibits the reaction [Nickel affects the expression of HOXD1 mRNA] (PMID 14575637)
- [NOG protein co-treated with trichostatin A co-treated with dorsomorphin co-treated with 4-(5-benzo(1,3)dioxol-5-yl-4-pyridin-2-yl-1H-imidazol-2-yl)benzamide] results in increased expression of HPDL mRNA (PMID 27188386)
- trichostatin A promotes the reaction [Azacitidine results in increased expression of HPGD mRNA] (PMID 19584167)
- trichostatin A inhibits the reaction [HR protein inhibits the reaction [Calcitriol results in increased activity of VDR protein]] (PMID 22466564)
- trichostatin A inhibits the reaction [HR protein inhibits the reaction [Lithocholic Acid results in increased activity of VDR protein]] (PMID 22466564)
- [NOG protein co-treated with trichostatin A co-treated with dorsomorphin co-treated with 4-(5-benzo(1,3)dioxol-5-yl-4-pyridin-2-yl-1H-imidazol-2-yl)benzamide] results in decreased expression of HS3ST3A1 mRNA (PMID 27188386)
- [NOG protein co-treated with trichostatin A co-treated with dorsomorphin co-treated with 4-(5-benzo(1,3)dioxol-5-yl-4-pyridin-2-yl-1H-imidazol-2-yl)benzamide] results in decreased expression of HS3ST3B1 mRNA (PMID 27188386)
- [NOG protein co-treated with trichostatin A co-treated with dorsomorphin co-treated with 4-(5-benzo(1,3)dioxol-5-yl-4-pyridin-2-yl-1H-imidazol-2-yl)benzamide] results in decreased expression of HSBP1 mRNA (PMID 27188386)
- [NOG protein co-treated with trichostatin A co-treated with dorsomorphin co-treated with 4-(5-benzo(1,3)dioxol-5-yl-4-pyridin-2-yl-1H-imidazol-2-yl)benzamide] results in increased expression of HSD17B6 mRNA (PMID 27188386)
- [NOG protein co-treated with trichostatin A co-treated with dorsomorphin co-treated with 4-(5-benzo(1,3)dioxol-5-yl-4-pyridin-2-yl-1H-imidazol-2-yl)benzamide] results in decreased expression of HSF2 mRNA (PMID 27188386)
- [trichostatin A co-treated with Decitabine] results in decreased expression of HSP90AA1 protein (PMID 19294695)
- trichostatin A inhibits the reaction [Nickel affects the expression of HSPA1L mRNA] (PMID 14575637)
- [NOG protein co-treated with trichostatin A co-treated with dorsomorphin co-treated with 4-(5-benzo(1,3)dioxol-5-yl-4-pyridin-2-yl-1H-imidazol-2-yl)benzamide] results in increased expression of HSPA4L mRNA (PMID 27188386)
- [NOG protein co-treated with trichostatin A co-treated with dorsomorphin co-treated with 4-(5-benzo(1,3)dioxol-5-yl-4-pyridin-2-yl-1H-imidazol-2-yl)benzamide] results in increased expression of HSPG2 mRNA (PMID 27188386)
- [NOG protein co-treated with trichostatin A co-treated with dorsomorphin co-treated with 4-(5-benzo(1,3)dioxol-5-yl-4-pyridin-2-yl-1H-imidazol-2-yl)benzamide] results in decreased expression of HTATSF1 mRNA (PMID 27188386)
- [Vorinostat co-treated with trichostatin A] affects the localization of HTRA2 protein (PMID 16026644)
- [NOG protein co-treated with trichostatin A co-treated with dorsomorphin co-treated with 4-(5-benzo(1,3)dioxol-5-yl-4-pyridin-2-yl-1H-imidazol-2-yl)benzamide] results in decreased expression of HYMAI mRNA (PMID 27188386)
- trichostatin A inhibits the reaction [Nickel affects the expression of IBSP mRNA] (PMID 14575637)
- [NOG protein co-treated with trichostatin A co-treated with dorsomorphin co-treated with 4-(5-benzo(1,3)dioxol-5-yl-4-pyridin-2-yl-1H-imidazol-2-yl)benzamide] results in increased expression of IDS mRNA (PMID 27188386)
- [NOG protein co-treated with trichostatin A co-treated with dorsomorphin co-treated with 4-(5-benzo(1,3)dioxol-5-yl-4-pyridin-2-yl-1H-imidazol-2-yl)benzamide] results in increased expression of IER3 mRNA (PMID 27188386)
- [NOG protein co-treated with trichostatin A co-treated with dorsomorphin co-treated with 4-(5-benzo(1,3)dioxol-5-yl-4-pyridin-2-yl-1H-imidazol-2-yl)benzamide] results in increased expression of IER5 mRNA (PMID 27188386)
- [NOG protein co-treated with trichostatin A co-treated with dorsomorphin co-treated with 4-(5-benzo(1,3)dioxol-5-yl-4-pyridin-2-yl-1H-imidazol-2-yl)benzamide] results in increased expression of IFI16 mRNA (PMID 27188386)
- [NOG protein co-treated with trichostatin A co-treated with dorsomorphin co-treated with 4-(5-benzo(1,3)dioxol-5-yl-4-pyridin-2-yl-1H-imidazol-2-yl)benzamide] results in increased expression of IFI6 mRNA (PMID 27188386)
- [NOG protein co-treated with trichostatin A co-treated with dorsomorphin co-treated with 4-(5-benzo(1,3)dioxol-5-yl-4-pyridin-2-yl-1H-imidazol-2-yl)benzamide] results in increased expression of IFIT3 mRNA (PMID 27188386)
- [NOG protein co-treated with trichostatin A co-treated with dorsomorphin co-treated with 4-(5-benzo(1,3)dioxol-5-yl-4-pyridin-2-yl-1H-imidazol-2-yl)benzamide] results in increased expression of IFITM1 mRNA (PMID 27188386)
- trichostatin A inhibits the reaction [IL15 protein results in increased expression of IFNG protein] (PMID 29301935)
- trichostatin A inhibits the reaction [Nickel affects the expression of IFNG mRNA] (PMID 14575637)
- trichostatin A inhibits the reaction [Nickel affects the expression of IFT27 mRNA] (PMID 14575637)
- [NOG protein co-treated with trichostatin A co-treated with dorsomorphin co-treated with 4-(5-benzo(1,3)dioxol-5-yl-4-pyridin-2-yl-1H-imidazol-2-yl)benzamide] results in decreased expression of IFT74 mRNA (PMID 27188386)
- [NOG protein co-treated with trichostatin A co-treated with dorsomorphin co-treated with 4-(5-benzo(1,3)dioxol-5-yl-4-pyridin-2-yl-1H-imidazol-2-yl)benzamide] results in increased expression of IGDCC3 mRNA (PMID 27188386)
- [NOG protein co-treated with trichostatin A co-treated with dorsomorphin co-treated with 4-(5-benzo(1,3)dioxol-5-yl-4-pyridin-2-yl-1H-imidazol-2-yl)benzamide] results in decreased expression of IGDCC4 mRNA (PMID 27188386)
- [NOG protein co-treated with trichostatin A co-treated with dorsomorphin co-treated with 4-(5-benzo(1,3)dioxol-5-yl-4-pyridin-2-yl-1H-imidazol-2-yl)benzamide] results in decreased expression of IGF2BP3 mRNA (PMID 27188386)
